Curated chemical-gene interactions, Comparative Toxicogenomics Database
Organism: organism not stated

Interactions in context:
- the compound binds to and results in decreased activity of DRD3 protein (PMID 19136017)

Compound: N-(4-(2-(8-cyano-1,3a,4,9b-tetrahydro(1)benzopyrano(3,4-c)pyrrol-2(3H)-yl)ethyl)phenyl)acetamide (MeSH C526614)
